Organism: Homo sapiens

Regulation collected from pathway and interaction resources:
1. HIPK3 (Homeodomain-interacting protein kinase 3) acts on [this gene product] [HPRD, PhosphoPoint, SPIKE; PMID 15231748, 16713569]
2. Binding partners, no direction known: ATXN1 [HPRD, IntAct, SPIKE; PMID 16713569, 32814053]; BANP [HINT, HuRI, IntAct; PMID 26871637, 32296183]; CREB1 [SPIKE; PMID 20936779]; EXOSC10 [HPRD, SPIKE; PMID 15231747, 16713569]; FNDC3B [HuRI, IntAct; PMID 25416956, 32296183]; TBX6 [HuRI, IntAct; PMID 24722188, 25416956, 32296183]; ZMYND19 [HuRI, IntAct; PMID 25416956, 32296183]

Intercellular roles and location: intracellular

Target: TOX4
Identifier: O94842
Protein name: TOX high mobility group box family member 4